EC 1.18.1.2: ferredoxin--NADP(+) reductase

Class: Oxidoreductases (EC 1.-.-.-) > Acting on iron-sulfur proteins as donors (EC 1.18.-.-) > With NAD(+) or NADP(+) as acceptor (EC 1.18.1.-)
Reaction catalysed:
- 2 reduced [2Fe-2S]-[ferredoxin] + NADP(+) + H(+) = 2 oxidized [2Fe-2S]-[ferredoxin] + NADPH
Rhea reactions: 2 reduced [2Fe-2S]-[ferredoxin] + NADP(+) + H(+) = 2 oxidized [2Fe-2S]-[ferredoxin] + NADPH (RHEA:20125); 2 reduced [4Fe-4S]-[ferredoxin] + NADP(+) + H(+) = 2 oxidized [4Fe-4S]-[ferredoxin] + NADPH (RHEA:76995)
Comments:
- In chloroplasts and cyanobacteria the enzyme acts on plant-type [2Fe-2S] ferredoxins, but in other bacteria it can also reduce bacterial 2[4Fe-4S] ferredoxins and flavodoxin.
- Formerly EC 1.6.7.1 and EC 1.6.99.4.
Cofactors recorded on its proteins: FAD (268), [4Fe-4S] cluster (5), [2Fe-2S] cluster (2), [3Fe-4S] cluster (1)
Pathways recorded on its proteins:
- Energy metabolism; photosynthesis (18)

Swiss-Prot proteins (268 in 227 organisms):
- Acholeplasma laidlawii (strain PG-8A): ACL_0467 (A9NFF6)
- Acidiphilium cryptum (strain JF-5): Acry_1452 (A5FYH8)
- Acidothermus cellulolyticus (strain ATCC 43068 / DSM 8971 / 11B): Acel_0866 (A0LT79)
- Acidovorax sp. (strain JS42): Ajs_1789 (A1W6V2)
- Albidiferax ferrireducens (strain ATCC BAA-621 / DSM 15236 / T118) (Rhodoferax ferrireducens): Rfer_2462 (Q21VM4)
- Anaplasma marginale (strain St. Maries): AM617 (Q5PAR7)
- Anaplasma phagocytophilum (strain HZ): APH_0734 (Q2GJY7)
- Arabidopsis thaliana (Mouse-ear cress): LFNR1 (Q9FKW6), LFNR2 (Q8W493), RFNR1 (Q9M0V6), RFNR2 (Q9S9P8)
- Azotobacter vinelandii: fpr (Q44532)
- Bacillus anthracis: BA_0352 (Q81ZB7), BA_5160 (Q81XS0)
- Bacillus cereus (strain ATCC 10987 / NRS 248): BCE_0452 (Q73EA6), BCE_5065 (Q72YF6)
- Bacillus cereus (strain ATCC 14579 / DSM 31 / CCUG 7414 / JCM 2152 / NBRC 15305 / NCIMB 9373 / NCTC 2599 / NRRL B-3711): BC_4926 (Q816D9)
- Bacillus cereus (strain ZK / E33L): BCE33L4658 (Q632D6)
- Bacillus cytotoxicus (strain DSM 22905 / CIP 110041 / 391-98 / NVH 391-98): Bcer98_0331 (A7GKN4), Bcer98_3539 (A7GUD5)
- Bacillus licheniformis (strain ATCC 14580 / DSM 13 / JCM 2505 / CCUG 7422 / NBRC 12200 / NCIMB 9375 / NCTC 10341 / NRRL NRS-1264 / Gibson 46): BLi02810 (Q65GY3), BLi03393 (Q65FE0)
- Bacillus mycoides (strain KBAB4) (Bacillus weihenstephanensis): BcerKBAB4_0332 (A9VRK8), BcerKBAB4_4748 (A9VMZ3)
- Bacillus pumilus (strain SAFR-032): BPUM_0777 (A8FB45), BPUM_2873 (A8FH11)
- Bacillus subtilis (strain 168): ycgT (O31475), yumC (O05268)
- Bacillus thuringiensis (strain Al Hakam): BALH_0343 (A0R951), BALH_4465 (A0RKB9)
- Bacillus thuringiensis subsp. konkukian (strain 97-27): BT9727_0321 (Q6HP49), BT9727_4639 (Q6HBX6)
- Bacillus velezensis (strain DSM 23117 / BGSC 10A6 / LMG 26770 / FZB42) (Bacillus amyloliquefaciens subsp. plantarum): RBAM_003480 (A7Z171), RBAM_029160 (A7Z8C1)
- Beijerinckia indica subsp. indica (strain ATCC 9039 / DSM 1715 / NCIMB 8712): Bind_2345 (B2IHR5)
- Bradyrhizobium diazoefficiens (strain JCM 10833 / BCRC 13528 / IAM 13628 / NBRC 14792 / USDA 110): bll5883 (Q89HV6)
- Bradyrhizobium sp. (strain BTAi1 / ATCC BAA-1182): BBta_5550 (A5EMW5)
- Bradyrhizobium sp. (strain ORS 278): BRADO5079 (A4YXZ8)
- Buchnera aphidicola subsp. Acyrthosiphon pisum (strain APS) (Acyrthosiphon pisum symbiotic bacterium): fpr (P57641)
- Buchnera aphidicola subsp. Baizongia pistaciae (strain Bp): fpr (Q89A28)
- Buchnera aphidicola subsp. Schizaphis graminum (strain Sg): fpr (Q9Z615)
- Burkholderia vietnamiensis (strain G4 / LMG 22486) (Burkholderia cepacia (strain R1808)): Bcep1808_6193 (A4JS50)
- Chlamydomonas reinhardtii (Chlamydomonas smithii): PETH (P53991)
- Chlorobaculum parvum (strain DSM 263 / NCIMB 8327) (Chlorobium vibrioforme subsp. thiosulfatophilum): Cpar_1603 (B3QPZ8)
- Chlorobaculum tepidum (strain ATCC 49652 / DSM 12025 / NBRC 103806 / TLS) (Chlorobium tepidum): CT1512 (Q8KCB2)
- Chlorobium chlorochromatii (strain CaD3): Cag_0944 (Q3AS18)
- Chlorobium limicola (strain DSM 245 / NBRC 103803 / 6330): Clim_1719 (B3EEF0)
- Chlorobium luteolum (strain DSM 273 / BCRC 81028 / 2530) (Pelodictyon luteolum): Plut_1516 (Q3B2Q8)
- Chlorobium phaeobacteroides (strain BS1): Cphamn1_1733 (B3EKW5)
- Chlorobium phaeobacteroides (strain DSM 266 / SMG 266 / 2430): Cpha266_1905 (A1BHP4)
- Chlorobium phaeovibrioides (strain DSM 265 / 1930) (Prosthecochloris vibrioformis (strain DSM 265)): Cvib_1336 (A4SFT9)
- Chloroherpeton thalassium (strain ATCC 35110 / GB-78): Ctha_0950 (B3QXE1), Ctha_2529 (B3QXR3)
- Christiangramia forsetii (strain DSM 17595 / CGMCC 1.15422 / KT0803) (Gramella forsetii): GFO_0125 (A0LXL9), GFO_0330 (A0LY71)
- Colwellia psychrerythraea (strain 34H / ATCC BAA-681) (Vibrio psychroerythus): CPS_1923 (Q483W3)
- Cupriavidus metallidurans (strain ATCC 43123 / DSM 2839 / NBRC 102507 / CH34) (Ralstonia metallidurans): Rmet_1063 (Q1LPH7), Rmet_2452 (Q1LKJ7)
- Cupriavidus necator (strain ATCC 17699 / DSM 428 / KCTC 22496 / NCIMB 10442 / H16 / Stanier 337) (Ralstonia eutropha): H16_A1199 (Q0KCD1), H16_A2592 (Q0K8J6)
- Cupriavidus pinatubonensis (strain JMP 134 / LMG 1197) (Cupriavidus necator (strain JMP 134)): Reut_A1099 (Q473F6), Reut_A2287 (Q46YY3)
- Cupriavidus taiwanensis (strain DSM 17343 / BCRC 17206 / CCUG 44338 / CIP 107171 / LMG 19424 / R1) (Ralstonia taiwanensis (strain LMG 19424)): RALTA_A1176 (B3R4A7), RALTA_A2094 (B3R5L8)
- Cyanophora paradoxa: PETH (Q00598)
- Deinococcus geothermalis (strain DSM 11300 / CIP 105573 / AG-3a): Dgeo_1013 (Q1IZM1)
- Delftia acidovorans (strain DSM 14801 / SPH-1): Daci_4658 (A9C3H6)
- Ehrlichia canis (strain Jake): Ecaj_0391 (Q3YS71)
- Ehrlichia chaffeensis (strain ATCC CRL-10679 / Arkansas): ECH_0649 (Q2GGH5)
- Ehrlichia ruminantium (strain Gardel): ERGA_CDS_04100 (Q5FH31)
- Ehrlichia ruminantium (strain Welgevonden): Erum4020 (Q5HBC7)
- Ehrlichia sennetsu (strain ATCC VR-367 / Miyayama) (Neorickettsia sennetsu): NSE_0779 (Q2GCZ2)
- Enterococcus faecalis (strain ATCC 700802 / V583): EF_2899 (Q82ZZ8)
- Escherichia coli (strain K12): fpr (P28861)
- Exiguobacterium artemiae (strain DSM 17290 / CCUG 55495 / CIP 109462 / JCM 13490 / 255-15) (Exiguobacterium sibiricum): Exig_2313 (B1YKW2), Exig_2773 (B1YEQ1)
- Flavobacterium johnsoniae (strain ATCC 17061 / DSM 2064 / JCM 8514 / BCRC 14874 / CCUG 350202 / NBRC 14942 / NCIMB 11054 / UW101) (Cytophaga johnsonae): Fjoh_1507 (A5FJT9)
- Flavobacterium psychrophilum (strain ATCC 49511 / DSM 21280 / CIP 103535 / JIP02/86): FP1670 (A6H064)
- Frankia alni (strain DSM 45986 / CECT 9034 / ACN14a): FRAAL1022 (Q0RRX8)
- Frankia casuarinae (strain DSM 45818 / CECT 9043 / HFP020203 / CcI3): Francci3_0530 (Q2JFM8)
- Geobacillus kaustophilus (strain HTA426): GK2954 (Q5KVP7)
- Geobacillus thermodenitrificans (strain NG80-2): GTNG_2905 (A4ISE6)
- Gluconacetobacter diazotrophicus (strain ATCC 49037 / DSM 5601 / CCUG 37298 / CIP 103539 / LMG 7603 / PAl5): GDI0711 (A9H9C9)
- Gluconobacter oxydans (strain 621H) (Gluconobacter suboxydans): GOX0631 (Q5FT88)
- Granulibacter bethesdensis (strain ATCC BAA-1260 / CGDNIH1): GbCGDNIH1_2006 (Q0BQJ9)
- Halalkalibacterium halodurans (strain ATCC BAA-125 / DSM 18197 / FERM 7344 / JCM 9153 / C-125) (Bacillus halodurans): BH3408 (Q9K7F3)
- Ignicoccus hospitalis (strain KIN4/I / DSM 18386 / JCM 14125): Igni_0617 (A8AA47)
- Imperata cylindrica (Cogon grass): P84210
- Lacticaseibacillus casei (strain BL23) (Lactobacillus casei): LCABL_08900 (B3WCB2)
- Lacticaseibacillus paracasei (strain ATCC 334 / BCRC 17002 / CCUG 31169 / CIP 107868 / KCTC 3260 / NRRL B-441) (Lactobacillus paracasei): LSEI_0826 (Q03AW0)
- Lactiplantibacillus plantarum (strain ATCC BAA-793 / NCIMB 8826 / WCFS1) (Lactobacillus plantarum): lp_2585 (Q88UC0)
- Lactobacillus acidophilus (strain ATCC 700396 / NCK56 / N2 / NCFM): LBA0439 (Q5FLU4)
- Lactobacillus delbrueckii subsp. bulgaricus (strain ATCC 11842 / DSM 20081 / BCRC 10696 / JCM 1002 / NBRC 13953 / NCIMB 11778 / NCTC 12712 / WDCM 00102 / Lb 14): Ldb1586 (Q1G967)
- Lactobacillus delbrueckii subsp. bulgaricus (strain ATCC BAA-365 / Lb-18): LBUL_1466 (Q049B3)
- Lactobacillus gasseri (strain ATCC 33323 / DSM 20243 / BCRC 14619 / CIP 102991 / JCM 1131 / KCTC 3163 / NCIMB 11718 / NCTC 13722 / AM63): LGAS_0447 (Q045M0)
- Lactobacillus helveticus (strain DPC 4571): lhv_0465 (A8YTT2)
- Lactobacillus johnsonii (strain CNCM I-12250 / La1 / NCC 533): LJ_0501 (Q74KS6)
- Lactococcus lactis subsp. cremoris (strain MG1363): llmg_0776 (A2RJC6)
- Lactococcus lactis subsp. cremoris (strain SK11): LACR_1811 (Q02XL9)
- Lactococcus lactis subsp. lactis (strain IL1403) (Streptococcus lactis): LL1647 (Q9CF34)
- Latilactobacillus sakei subsp. sakei (strain 23K) (Lactobacillus sakei subsp. sakei): LCA_0403 (Q38YM3), LCA_0435 (Q38YJ1)
- Leptothrix cholodnii (strain ATCC 51168 / LMG 8142 / SP-6) (Leptothrix discophora (strain SP-6)): Lcho_2791 (B1XWQ5)
- Leuconostoc citreum (strain KM20): LCK_00289 (B1MX70)
- Leuconostoc mesenteroides subsp. mesenteroides (strain ATCC 8293 / DSM 20343 / BCRC 11652 / CCM 1803 / JCM 6124 / NCDO 523 / NBRC 100496 / NCIMB 8023 / NCTC 12954 / NRRL B-1118 / 37Y): LEUM_0297 (Q03ZE9)
- Levilactobacillus brevis (strain ATCC 367 / BCRC 12310 / CIP 105137 / JCM 1170 / LMG 11437 / NCIMB 947 / NCTC 947) (Lactobacillus brevis): LVIS_1813 (Q03PJ4)
- Ligilactobacillus salivarius (strain UCC118) (Lactobacillus salivarius): LSL_0439 (Q1WUT6)
- Limosilactobacillus fermentum (strain NBRC 3956 / LMG 18251) (Lactobacillus fermentum): LAF_1703 (B2GEF7)
- Limosilactobacillus reuteri (strain DSM 20016) (Lactobacillus reuteri): Lreu_1657 (A5VM22)
- Limosilactobacillus reuteri subsp. reuteri (strain JCM 1112) (Lactobacillus reuteri): LAR_1546 (B2G9D0)
- Listeria innocua serovar 6a (strain ATCC BAA-680 / CLIP 11262): lin2075 (Q92A47), lin2489 (Q928P3)
- Listeria monocytogenes serotype 4b (strain F2365): LMOf2365_1991 (Q71Y53), LMOf2365_2364 (Q71X35)
- Listeria monocytogenes serovar 1/2a (strain ATCC BAA-679 / EGD-e): lmo1961 (Q8Y5U4), lmo2390 (Q8Y4P5)
- Listeria welshimeri serovar 6b (strain ATCC 35897 / DSM 20650 / CCUG 15529 / CIP 8149 / NCTC 11857 / SLCC 5334 / V8): lwe1987 (A0AK73), lwe2338 (A0AL74)
- Lysinibacillus sphaericus (strain C3-41): Bsph_0789 (B1HZ05), Bsph_0993 (B1I067), Bsph_2322 (B1HW35)
- Malacoplasma penetrans (strain HF-2) (Mycoplasma penetrans): MYPE1390 (Q8EWR4)
- Mesembryanthemum crystallinum (Common ice plant) (Cryophytum crystallinum): PETH (P41343)
- Mesorhizobium japonicum (strain LMG 29417 / CECT 9101 / MAFF 303099) (Mesorhizobium loti (strain MAFF 303099)): mll0792 (Q98M06)
- Metallosphaera sedula (strain ATCC 51363 / DSM 5348 / JCM 9185 / NBRC 15509 / TH2): Msed_0743 (A4YER6)
- Metapseudomonas resinovorans (Pseudomonas resinovorans): carAd (Q8GI14)
- Methylibium petroleiphilum (strain ATCC BAA-1232 / LMG 22953 / PM1): Mpe_A1496 (A2SFW9)
- Mycobacterium bovis (strain ATCC BAA-935 / AF2122/97): fprB (P65529)
- Mycobacterium leprae (strain TN): fprA (O32886), fprB (O33064)
- Mycobacterium tuberculosis (strain ATCC 25618 / H37Rv): fprA (P9WIQ3), fprB (P9WJI1)
- Mycobacterium tuberculosis (strain CDC 1551 / Oshkosh): fprA (P9WIQ2), fprB (P9WJI0)
- Mycoplasmoides gallisepticum (strain R(low / passage 15 / clone 2)) (Mycoplasma gallisepticum): MYCGA3300 (Q7NBE9)
- Nicotiana tabacum (Common tobacco): PETH (O04977), O04397
- Nitrobacter hamburgensis (strain DSM 10229 / NCIMB 13809 / X14): Nham_1321 (Q1QNQ1)
- Nitrobacter winogradskyi (strain ATCC 25391 / DSM 10237 / CIP 104748 / NCIMB 11846 / Nb-255): Nwi_1089 (Q3STP0)
- Nocardioides sp. (strain ATCC BAA-499 / JS614): Noca_2816 (A1SKI3)
- Nostoc sp. (strain ATCC 29151 / PCC 7119) (Anabaena sp.): petH (P21890)
- Nostoc sp. (strain PCC 7120 / SAG 25.82 / UTEX 2576): petH (P58558)
- Oceanobacillus iheyensis (strain DSM 14371 / CIP 107618 / JCM 11309 / KCTC 3954 / HTE831): OB0186 (Q8ETS1), OB2351 (Q8ENX4)
- Oenococcus oeni (strain ATCC BAA-331 / PSU-1): OEOE_0163 (Q04HB6)
- Orientia tsutsugamushi (strain Boryong) (Rickettsia tsutsugamushi): OTBS_1841 (A5CF57)
- Orientia tsutsugamushi (strain Ikeda) (Rickettsia tsutsugamushi): OTT_1322 (B3CTT3)
- Oryza sativa subsp. indica (Rice): OsI_21320 (A2Y8E0), OsI_05475 (A2WZT1)
- Oryza sativa subsp. japonica (Rice): LFNR1 (P41344), LFNR2 (Q6ZFJ3), Os07g0147900 (O23877), Os03g0784700 (P41345)
- Paraburkholderia phymatum (strain DSM 17167 / CIP 108236 / LMG 21445 / STM815) (Burkholderia phymatum): Bphy_3740 (B2JN27)
- Paraburkholderia phytofirmans (strain DSM 17436 / LMG 22146 / PsJN) (Burkholderia phytofirmans): Bphyt_2243 (B2T4Y1)
- Paraburkholderia xenovorans (strain LB400): Bxeno_A2404 (Q13Y97)
- Paracidovorax citrulli (strain AAC00-1) (Acidovorax citrulli): Aave_3058 (A1TRN6)
- Paramagnetospirillum magneticum (strain ATCC 700264 / AMB-1) (Magnetospirillum magneticum): amb3892 (Q2W0C9)
- Parvibaculum lavamentivorans (strain DS-1 / DSM 13023 / NCIMB 13966): Plav_2522 (A7HW48)
- Pediococcus pentosaceus (strain ATCC 25745 / CCUG 21536 / LMG 10740 / 183-1w): PEPE_0366 (Q03H60)
- Pelagibacter ubique (strain HTCC1062): SAR11_0627 (Q4FMZ1)
- Pelodictyon phaeoclathratiforme (strain DSM 5477 / BU-1): Ppha_1024 (B4SFQ3)
- Picosynechococcus sp. (strain ATCC 27264 / PCC 7002 / PR-6) (Agmenellum quadruplicatum): petH (P31973)
- Picrophilus torridus (strain ATCC 700027 / DSM 9790 / JCM 10055 / NBRC 100828 / KAW 2/3): PTO0431 (Q6L1Y6)
- Pisum sativum (Garden pea) (Lathyrus oleraceus): PETH (P10933), Q41014
- Plasmodium falciparum (isolate 3D7): FNR (C6KT68)
- Polaromonas naphthalenivorans (strain CJ2): Pnap_2433 (A1VQ12)
- Polaromonas sp. (strain JS666 / ATCC BAA-500): Bpro_2333 (Q12B36)
- Polynucleobacter asymbioticus (strain DSM 18221 / CIP 109841 / QLW-P1DMWA-1) (Polynucleobacter necessarius subsp. asymbioticus): Pnuc_0382 (A4SVT8)
- Populus euphratica (Euphrates poplar): PETH (P84981)
- Prosthecochloris aestuarii (strain DSM 271 / SK 413): Paes_1610 (B4S9F8)
- Pseudomonas aeruginosa (strain ATCC 15692 / DSM 22644 / CIP 104116 / JCM 14847 / LMG 12228 / 1C / PRS 101 / PAO1): fpr (Q9HYK7)
- Pyrococcus furiosus (strain ATCC 43587 / DSM 3638 / JCM 8422 / Vc1): sudA (Q8U195), sudB (Q8U194)
- Ralstonia nicotianae (strain ATCC BAA-1114 / GMI1000) (Ralstonia solanacearum): RSc1139 (Q8Y0A5)
- Ralstonia pickettii (strain 12J): Rpic_0981 (B2U9D2)
- Rhodobacter capsulatus (Rhodopseudomonas capsulata): fpr (Q9L6V3)
- Rhodopseudomonas palustris (strain ATCC BAA-98 / CGA009): RPA3954 (Q6N2U4)
- Rhodopseudomonas palustris (strain BisA53): RPE_1478 (Q07RK6)
- Rhodopseudomonas palustris (strain BisB18): RPC_1458 (Q219B6)
- Rhodopseudomonas palustris (strain BisB5): RPD_1645 (Q13AK7)
- Rhodopseudomonas palustris (strain HaA2): RPB_3841 (Q2ITC6)
- Rhodopseudomonas palustris (strain TIE-1): Rpal_4475 (B3QJ15)
- Rhodospirillum rubrum (strain ATCC 11170 / ATH 1.1.1 / DSM 467 / LMG 4362 / NCIMB 8255 / S1): Rru_A3439 (Q2RNR2)
- Rickettsia akari (strain Hartford): A1C_03465 (A8GNK2)
- Rickettsia bellii (strain OSU 85-389): A1I_03745 (A8GW75)
- Rickettsia bellii (strain RML369-C): RBE_0982 (Q1RHV1)
- Rickettsia canadensis (strain McKiel): A1E_02985 (A8EYV4)
- Rickettsia conorii (strain ATCC VR-613 / Malish 7): RC0637 (Q92HY3)
- Rickettsia felis (strain ATCC VR-1525 / URRWXCal2) (Rickettsia azadi): RF_0700 (Q4ULM2)
- Rickettsia massiliae (strain Mtu5): RMA_0647 (A8F1N2)
- Rickettsia prowazekii (strain Madrid E): RP514 (Q9ZD33)
- Rickettsia rickettsii (strain Iowa): RrIowa_0762 (B0BXN8)
- Rickettsia rickettsii (strain Sheila Smith): A1G_03605 (A8GS72)
- Rickettsia typhi (strain ATCC VR-144 / Wilmington): RT0500 (Q68WM0)
- Saccharolobus solfataricus (strain ATCC 35092 / DSM 1617 / JCM 11322 / P2) (Sulfolobus solfataricus): SSO2222 (Q97WJ5)
- Saccharopolyspora erythraea (strain ATCC 11635 / DSM 40517 / JCM 4748 / NBRC 13426 / NCIMB 8594 / NRRL 2338): SACE_0932 (A4F891)
- Salinispora arenicola (strain CNS-205): Sare_0817 (A8M2W8)
- Salinispora tropica (strain ATCC BAA-916 / DSM 44818 / JCM 13857 / NBRC 105044 / CNB-440): Strop_0871 (A4X398)
- Shigella flexneri: fpr (P28901)
- Shouchella clausii (strain KSM-K16) (Alkalihalobacillus clausii): ABC0094 (Q5WAF1), ABC2925 (Q5WDV1)
- Sorangium cellulosum (strain So ce56) (Polyangium cellulosum (strain So ce56)): sce7188 (A9ES55), sce5135 (A9FRJ0)
- Sphingomonas sp: fdr (D5IGG6)
- Spinacia oleracea (Spinach): PETH (P00455)
- Spirulina sp: petH (P00454)
- Staphylococcus aureus (strain COL): SACOL2369 (Q5HDI3)
- Staphylococcus aureus (strain JH1): SaurJH1_2442 (A6U499)
- Staphylococcus aureus (strain JH9): SaurJH9_2396 (A5IVF3)
- Staphylococcus aureus (strain MRSA252): SAR2461 (Q6GE59)
- Staphylococcus aureus (strain MSSA476): SAS2264 (Q6G6U7)
- Staphylococcus aureus (strain MW2): MW2294 (Q8NV36)
- Staphylococcus aureus (strain Mu3 / ATCC 700698): SAHV_2356 (A7X5Z9)
- Staphylococcus aureus (strain Mu50 / ATCC 700699): SAV2372 (Q99RQ5)
- Staphylococcus aureus (strain N315): SA2162 (Q7A3W1)
- Staphylococcus aureus (strain NCTC 8325 / PS 47): SAOUHSC_02654 (Q2FVP8)
- Staphylococcus aureus (strain Newman): NWMN_2274 (A6QJL4)
- Staphylococcus aureus (strain USA300 / TCH1516): USA300HOU_2355 (A8Z563)
- Staphylococcus aureus (strain USA300): SAUSA300_2319 (Q2FEC4)
- Staphylococcus aureus (strain bovine RF122 / ET3-1): SAB2252c (Q2YZ12)
- Staphylococcus haemolyticus (strain JCSC1435): SH0681 (Q4L8N5)
- Staphylococcus saprophyticus subsp. saprophyticus (strain ATCC 15305 / DSM 20229 / NCIMB 8711 / NCTC 7292 / S-41): SSP0530 (Q49ZU9)
- Streptococcus agalactiae serotype III (strain NEM316): gbs1423 (Q8E4H8)
- Streptococcus agalactiae serotype Ia (strain ATCC 27591 / A909 / CDC SS700): SAK_1384 (Q3K0F9)
- Streptococcus agalactiae serotype V (strain ATCC BAA-611 / 2603 V/R): SAG1353 (Q8DYW9)
- Streptococcus equi subsp. zooepidemicus (strain MGCS10565): Sez_1109 (B4U394)
- Streptococcus gordonii (strain Challis / ATCC 35105 / BCRC 15272 / CH1 / DL1 / V288): SGO_1284 (A8AXQ6)
- Streptococcus mutans serotype c (strain ATCC 700610 / UA159): SMU_869 (Q8DUN5)
- Streptococcus pneumoniae (strain ATCC BAA-255 / R6): spr1421 (Q8DP13)
- Streptococcus pneumoniae (strain CGSP14): SPCG_1548 (B2IR81)
- Streptococcus pneumoniae (strain Hungary19A-6): SPH_1677 (B1ICY3)
- Streptococcus pneumoniae serotype 19F (strain G54): SPG_1489 (B5E6K6)
- Streptococcus pneumoniae serotype 2 (strain D39 / NCTC 7466): SPD_1393 (Q04JI5)
- Streptococcus pneumoniae serotype 4 (strain ATCC BAA-334 / TIGR4): SP_1563 (Q97PP0)
- Streptococcus pyogenes serotype M1: SPy_0850 (Q9A0B5)
- Streptococcus pyogenes serotype M12 (strain MGAS2096): MGAS2096_Spy0727 (Q1JCC9)
- Streptococcus pyogenes serotype M12 (strain MGAS9429): MGAS9429_Spy0712 (Q1JMB2)
- Streptococcus pyogenes serotype M18 (strain MGAS8232): spyM18_0909 (Q8P1F2)
- Streptococcus pyogenes serotype M2 (strain MGAS10270): MGAS10270_Spy0716 (Q1JHF5)
- Streptococcus pyogenes serotype M28 (strain MGAS6180): M28_Spy0638 (Q48U54)
- Streptococcus pyogenes serotype M3 (strain ATCC BAA-595 / MGAS315): SpyM3_0575 (P0DB06)
- Streptococcus pyogenes serotype M3 (strain SSI-1): SPs1279 (P0DB07)
- Streptococcus pyogenes serotype M4 (strain MGAS10750): MGAS10750_Spy0748 (Q1J776)
- Streptococcus pyogenes serotype M49 (strain NZ131): Spy49_0668 (B5XKX5)
- Streptococcus pyogenes serotype M5 (strain Manfredo): SpyM51151 (A2RF47)
- Streptococcus pyogenes serotype M6 (strain ATCC BAA-946 / MGAS10394): M6_Spy0676 (Q5XCQ2)
- Streptococcus sanguinis (strain SK36): SSA_0813 (A3CM39)
- Streptococcus suis (strain 05ZYH33): SSU05_1986 (A4VXW3)
- Streptococcus suis (strain 98HAH33): SSU98_1991 (A4W460)
- Streptococcus thermophilus (strain ATCC BAA-250 / LMG 18311): stu1417 (Q5M3J6)
- Streptococcus thermophilus (strain ATCC BAA-491 / LMD-9): STER_1382 (Q03JS2)
- Streptococcus thermophilus (strain CNRZ 1066): str1417 (Q5LYY3)
- Sulfolobus acidocaldarius (strain ATCC 33909 / DSM 639 / JCM 8929 / NBRC 15157 / NCIMB 11770): Saci_0029 (Q4JCM0), Saci_2144 (Q4J6Z4)
- Sulfurisphaera tokodaii (strain DSM 16993 / JCM 10545 / NBRC 100140 / 7) (Sulfolobus tokodaii): STK_21330 (Q96YN9)
- Symbiobacterium thermophilum (strain DSM 24528 / JCM 14929 / IAM 14863 / T): STH965 (Q67QU3)
- Synechocystis sp. (strain ATCC 27184 / PCC 6803 / Kazusa): petH (Q55318)
- Thermosynechococcus vestitus (strain NIES-2133 / IAM M-273 / BP-1): petH (Q93RE3)
- Thermus thermophilus (strain ATCC 27634 / DSM 579 / HB8): TTHA0465 (Q5SL28)
- Thermus thermophilus (strain ATCC BAA-163 / DSM 7039 / HB27): TT_C0096 (Q72LG3)
- Trichormus variabilis (strain ATCC 29413 / PCC 7937) (Anabaena variabilis): petH (Q44549)
- Verminephrobacter eiseniae (strain EF01-2): Veis_4316 (A1WQW2)
- Vicia faba (Broad bean) (Faba vulgaris): PETH (P41346)
- Wolbachia pipientis subsp. Culex pipiens (strain wPip): WP1010 (B3CMJ8)
- Wolbachia pipientis wMel: WD_0982 (Q73GH2)
- Wolbachia sp. subsp. Brugia malayi (strain TRS): Wbm0685 (Q5GRV1)
